Transport, extracellular in Homo sapiens (part 8 of 22)
Subsystem of Recon3D, a genome-scale metabolic model of Homo sapiens, version 3.01. It holds 2851 reactions and 317 genes.

973. Y+Lat2 Utilized Transport
   Sodium [extracellular space] + Ornithine [cytosol] + L-Tryptophan [extracellular space] => Sodium [cytosol] + L-Tryptophan [cytosol] + Ornithine [extracellular space]
   Genes: SLC7A6
   Evidence: PMID 14770309, 14770310

974. Amino Acid-Polyamine-Organocation (Apc) Tcdb:2.A.3.8.15
   L-Tryptophan [cytosol] + Ornithine [extracellular space] => Ornithine [cytosol] + L-Tryptophan [extracellular space]
   Genes: SLC7A9
   Evidence: PMID 14770309, 14770310

975. Y+Lat2 Utilized Transport
   Sodium [extracellular space] + Ornithine [cytosol] + L-Tyrosine [extracellular space] => Sodium [cytosol] + L-Tyrosine [cytosol] + Ornithine [extracellular space]
   Genes: SLC7A6
   Evidence: PMID 14770309, 14770310

976. Amino Acid-Polyamine-Organocation (Apc) Tcdb:2.A.3.8.15
   Ornithine [extracellular space] + L-Phenylalanine [cytosol] => Ornithine [cytosol] + L-Phenylalanine [extracellular space]
   Genes: SLC7A9
   Evidence: PMID 14770309, 14770310

977. Y+Lat2 Utilized Transport
   Sodium [extracellular space] + Ornithine [cytosol] + L-Proline [extracellular space] => Sodium [cytosol] + Ornithine [extracellular space] + L-Proline [cytosol]
   Genes: SLC7A6
   Evidence: PMID 14770309, 14770310

978. Amino Acid-Polyamine-Organocation (Apc) Tcdb:2.A.3.8.15
   L-Tyrosine [cytosol] + Ornithine [extracellular space] => Ornithine [cytosol] + L-Tyrosine [extracellular space]
   Genes: SLC7A9
   Evidence: PMID 14770309, 14770310

979. Y+Lat2 Utilized Transport
   Sodium [extracellular space] + Ornithine [cytosol] + L-Valine [extracellular space] => Sodium [cytosol] + Ornithine [extracellular space] + L-Valine [cytosol]
   Genes: SLC7A6
   Evidence: PMID 14770309, 14770310

980. Amino Acid-Polyamine-Organocation (Apc) Tcdb:2.A.3.8.15
   Ornithine [extracellular space] + L-Valine [cytosol] => Ornithine [cytosol] + L-Valine [extracellular space]
   Genes: SLC7A9
   Evidence: PMID 14770309, 14770310

981. Y+Lat2 Utilized Transport
   Sodium [extracellular space] + Ornithine [cytosol] + L-Threonine [extracellular space] => Sodium [cytosol] + L-Threonine [cytosol] + Ornithine [extracellular space]
   Genes: SLC7A6
   Evidence: PMID 14770309, 14770310

982. Amino Acid-Polyamine-Organocation (Apc) Tcdb:2.A.3.8.15
   L-Threonine [cytosol] + Ornithine [extracellular space] => Ornithine [cytosol] + L-Threonine [extracellular space]
   Genes: SLC7A9
   Evidence: PMID 14770309, 14770310

983. Amino Acid-Polyamine-Organocation (Apc) Tcdb:2.A.3.8.1
   L-Threonine [cytosol] + L-Valine [extracellular space] <=> L-Threonine [extracellular space] + L-Valine [cytosol]
   Genes: SLC7A5
   Evidence: PMID 14770309, 14770310

984. Y+Lat2 Utilized Transport
   Sodium [extracellular space] + L-Threonine [extracellular space] + L-Tryptophan [cytosol] => Sodium [cytosol] + L-Threonine [cytosol] + L-Tryptophan [extracellular space]
   Genes: SLC7A6
   Evidence: PMID 14770309, 14770310

985. Y+Lat2 Utilized Transport
   Sodium [extracellular space] + L-Threonine [cytosol] + L-Tryptophan [extracellular space] => Sodium [cytosol] + L-Threonine [extracellular space] + L-Tryptophan [cytosol]
   Genes: SLC7A6
   Evidence: PMID 14770309, 14770310

986. Y+Lat2 Utilized Transport
   Sodium [extracellular space] + L-Threonine [extracellular space] + L-Tyrosine [cytosol] => Sodium [cytosol] + L-Threonine [cytosol] + L-Tyrosine [extracellular space]
   Genes: SLC7A6
   Evidence: PMID 14770309, 14770310

987. Y+Lat2 Utilized Transport
   Sodium [extracellular space] + L-Threonine [cytosol] + L-Tyrosine [extracellular space] => Sodium [cytosol] + L-Threonine [extracellular space] + L-Tyrosine [cytosol]
   Genes: SLC7A6
   Evidence: PMID 14770309, 14770310

988. Y+Lat2 Utilized Transport
   Sodium [extracellular space] + L-Threonine [extracellular space] + L-Valine [cytosol] => Sodium [cytosol] + L-Threonine [cytosol] + L-Valine [extracellular space]
   Genes: SLC7A6
   Evidence: PMID 14770309, 14770310

989. Y+Lat2 Utilized Transport
   Sodium [extracellular space] + L-Threonine [cytosol] + L-Valine [extracellular space] => Sodium [cytosol] + L-Threonine [extracellular space] + L-Valine [cytosol]
   Genes: SLC7A6
   Evidence: PMID 14770309, 14770310

990. Major Facilitator (Mfs) Tcdb:2.A.1.44.1
   L-Threonine [extracellular space] <=> L-Threonine [cytosol]
   Genes: SLC43A1
   Evidence: PMID 10049700, 10574970, 11389679, 11557028, 11564694, 12824232, 12930836, 14574404, 16288981, 911815

991. Amino Acid-Polyamine-Organocation (Apc) Tcdb:2.A.3.8.15
   L-Threonine [cytosol] + L-Lysine [extracellular space] => L-Threonine [extracellular space] + L-Lysine [cytosol]
   Genes: SLC7A9
   Evidence: PMID 14770309, 14770310

992. Transport of L-Threonine by Atb0 Transporter
   2 Sodium [extracellular space] + L-Threonine [extracellular space] + Chloride [extracellular space] => 2 Sodium [cytosol] + L-Threonine [cytosol] + Chloride [cytosol]
   Genes: SLC6A14
   Evidence: PMID 18195088
   Note: ATB0 is both sodium and chloride coupled, with reaction stoichiometry 2Na+:1cl:1amino acid. The transporter is localted in the intestine, has a broad substrate specificity (both neutral and cationic amino acids), but is not involved in the transport of aspartate, glutamate and proline (PMID:18195088).

993. Transport of L-Threonine and L-Phenylalanine l by Lat2
   L-Threonine [extracellular space] + L-Phenylalanine [cytosol] => L-Threonine [cytosol] + L-Phenylalanine [extracellular space]
   Genes: SLC7A8 and SLC3A2
   Evidence: PMID 10574970, 18195088
   Note: higer affinity for small neutral amino acids that LAT1, functions as exchanger (antiport system), at the basolateral surface of memebranes in transporting epithelia. Localized in the proximal tubule of kidney, small intestine. Lesser expression in ivary, placenta and brain. Heterodimerization with CD-98 for traficking of the complex to the mebrane. (Pflugers Arch-Eur J Physiol (2000) 440:503-512 DOI 10.1007/s00420000274).

994. Transport of L-Phenylalanine by Atb0 Transporter
   2 Sodium [extracellular space] + Chloride [extracellular space] + L-Phenylalanine [extracellular space] => 2 Sodium [cytosol] + Chloride [cytosol] + L-Phenylalanine [cytosol]
   Genes: SLC6A14
   Evidence: PMID 18195088
   Note: ATB0 is both sodium and chloride coupled, with reaction stoichiometry 2Na+:1cl:1amino acid. The transporter is localted in the intestine, has a broad substrate specificity (both neutral and cationic amino acids), but is not involved in the transport of aspartate, glutamate and proline (PMID:18195088).

995. Transport of L-Asparagine and L-Phenylalanine l by Lat2
   L-Asparagine [extracellular space] + L-Phenylalanine [cytosol] => L-Asparagine [cytosol] + L-Phenylalanine [extracellular space]
   Genes: SLC7A8 and SLC3A2
   Evidence: PMID 10574970, 18195088
   Note: higer affinity for small neutral amino acids that LAT1, functions as exchanger (antiport system), at the basolateral surface of memebranes in transporting epithelia. Localized in the proximal tubule of kidney, small intestine. Lesser expression in ivary, placenta and brain. Heterodimerization with CD-98 for traficking of the complex to the mebrane. (Pflugers Arch-Eur J Physiol (2000) 440:503-512 DOI 10.1007/s00420000274).

996. Phenylalanine Transport by B0At3
   Sodium [extracellular space] + Chloride [extracellular space] + L-Phenylalanine [extracellular space] => Sodium [cytosol] + Chloride [cytosol] + L-Phenylalanine [cytosol]
   Genes: SLC6A18 and CLTRN

997. Transport of L-Cysteine and L-Phenylalanine l by Lat2
   L-Cysteine [extracellular space] + L-Phenylalanine [cytosol] => L-Cysteine [cytosol] + L-Phenylalanine [extracellular space]
   Genes: SLC7A8 and SLC3A2
   Evidence: PMID 10574970, 18195088
   Note: higer affinity for small neutral amino acids that LAT1, functions as exchanger (antiport system), at the basolateral surface of memebranes in transporting epithelia. Localized in the proximal tubule of kidney, small intestine. Lesser expression in ivary, placenta and brain. Heterodimerization with CD-98 for traficking of the complex to the mebrane. (Pflugers Arch-Eur J Physiol (2000) 440:503-512 DOI 10.1007/s00420000274).

998. Transport of Methyl-Histidine by System L Transport (Lat2)
   L-Phenylalanine [cytosol] + 3-Methylhistidine [extracellular space] <=> L-Phenylalanine [extracellular space] + 3-Methylhistidine [cytosol]
   Evidence: PMID 2506342
   Note: If these effects were truly competitive then 3-methylhistidine may be transferred across cell membranes by carrier(s) responsible for glutamine, asparagine and histidine transfer (system N) and/or systems L and ASC. If transport is via the glutamine carrier then the interference by leucine (a system L substrate) and cysteine (a typical ASC substrate) could be non-competitive as occurs in the case of the uptake of glutamine itself (Hundal et al. 1987).

999. Transport of Methyl-Histidine by System N Transport
   Sodium [cytosol] + 3-Methylhistidine [cytosol] <=> Sodium [extracellular space] + 3-Methylhistidine [extracellular space]
   Evidence: PMID 2506342
   Note: If these effects were truly competitive then 3-methylhistidine may be transferred across cell membranes by carrier(s) responsible for glutamine, asparagine and histidine transfer (system N) and/or systems L and ASC. If transport is via the glutamine carrier then the interference by leucine (a system L substrate) and cysteine (a typical ASC substrate) could be non-competitive as occurs in the case of the uptake of glutamine itself (Hundal et al. 1987).

1000. Transport of Methyl-Histidine by System L Transport (Lat1)
   L-Leucine [cytosol] + 3-Methylhistidine [extracellular space] <=> L-Leucine [extracellular space] + 3-Methylhistidine [cytosol]
   Evidence: PMID 2506342
   Note: If these effects were truly competitive then 3-methylhistidine may be transferred across cell membranes by carrier(s) responsible for glutamine, asparagine and histidine transfer (system N) and/or systems L and ASC. If transport is via the glutamine carrier then the interference by leucine (a system L substrate) and cysteine (a typical ASC substrate) could be non-competitive as occurs in the case of the uptake of glutamine itself (Hundal et al. 1987).

1001. Leucine Transport by B0At3
   Sodium [extracellular space] + Chloride [extracellular space] + L-Leucine [extracellular space] => Sodium [cytosol] + Chloride [cytosol] + L-Leucine [cytosol]
   Genes: SLC6A18 and CLTRN

1002. Transport of L-Valine by Lat1 in Association with 4F2Hc, Across the Apical Surface of the Membranes
   L-Leucine [cytosol] + L-Valine [extracellular space] => L-Leucine [extracellular space] + L-Valine [cytosol]
   Genes: SLC7A5 and SLC3A2
   Evidence: PMID 19035290, 12634921, 11901210, 10958334
   Note: leucine is the only amino acid tested for efflux. Expressed in ovary, placenta, brain, spleen, testis, activated lymphocytes and some tumor cells. Functions as a antiport transport system (DOI 10.1016/j.cell.2009.01.02), requires heterodimerization with glycoprotein CD98 (Pflugers Arch-Eur J Physiol (2000) 440:503-512, DOI 10.1007/s004240000274, PMID: 10958334).

1003. Transport of 3-O-Methyldopa
   L-Leucine [cytosol] + 3-O-Methyldopa [extracellular space] <=> L-Leucine [extracellular space] + 3-O-Methyldopa [cytosol]
   Evidence: PMID 2095572
   Note: These results indicated that the transcellular transport of L-alpha-methyldopa (L-alpha-MD) through the polarized Caco-2 cell monolayer was carrier mediated via the large neutral amino acid (LNAA) carrier. The similarities in the characteristics of L-alpha-MD transport exhibited by the Caco-2 model system and other intestinal models in vitro further substantiate the usefulness of this cell culture model for studying the intestinal transport of nutrients and drugs.

1004. Amino Acid-Polyamine-Organocation (Apc) Tcdb:2.A.3.8.1
   L-Tryptophan [extracellular space] + L-Valine [cytosol] <=> L-Tryptophan [cytosol] + L-Valine [extracellular space]
   Genes: SLC7A5
   Evidence: PMID 14770309, 14770310

1005. Amino Acid-Polyamine-Organocation (Apc) Tcdb:2.A.3.8.1
   L-Tyrosine [cytosol] + L-Tryptophan [extracellular space] <=> L-Tryptophan [cytosol] + L-Tyrosine [extracellular space]
   Genes: SLC7A5
   Evidence: PMID 14770309, 14770310

1006. Y+Lat2 Utilized Transport
   Sodium [extracellular space] + L-Tryptophan [cytosol] + L-Tyrosine [extracellular space] => Sodium [cytosol] + L-Tyrosine [cytosol] + L-Tryptophan [extracellular space]
   Genes: SLC7A6
   Evidence: PMID 14770309, 14770310

1007. L-Tryptophan Transport in via Sodium Symport
   Sodium [extracellular space] + L-Tryptophan [extracellular space] => Sodium [cytosol] + L-Tryptophan [cytosol]
   Genes: SLC6A14 or (SLC6A19 and CLTRN) or (SLC6A19 and ACE2)
   Evidence: PMID 11133652, 12719981

1008. Y+Lat2 Utilized Transport
   Sodium [extracellular space] + L-Tryptophan [cytosol] + L-Valine [extracellular space] => Sodium [cytosol] + L-Tryptophan [extracellular space] + L-Valine [cytosol]
   Genes: SLC7A6
   Evidence: PMID 14770309, 14770310

1009. Y+Lat2 Utilized Transport
   Sodium [extracellular space] + L-Tyrosine [cytosol] + L-Tryptophan [extracellular space] => Sodium [cytosol] + L-Tryptophan [cytosol] + L-Tyrosine [extracellular space]
   Genes: SLC7A6
   Evidence: PMID 14770309, 14770310

1010. Transport of 3-Hydroxy-L-Kynurenine
   L-Tryptophan [cytosol] + 3-Hydroxy-L-Kynurenine [extracellular space] <=> 3-Hydroxy-L-Kynurenine [cytosol] + L-Tryptophan [extracellular space]
   Genes: SLC7A5

1011. Y+Lat2 Utilized Transport
   Sodium [extracellular space] + L-Tryptophan [extracellular space] + L-Valine [cytosol] => Sodium [cytosol] + L-Tryptophan [cytosol] + L-Valine [extracellular space]
   Genes: SLC7A6
   Evidence: PMID 14770309, 14770310

1012. L-Tryptophan Transport
   L-Tryptophan [extracellular space] <=> L-Tryptophan [cytosol]
   Genes: SLC36A4 or SLC16A10
   Evidence: PMID 11827462

1013. Amino Acid-Polyamine-Organocation (Apc) Tcdb:2.A.3.8.1
   L-Tyrosine [extracellular space] + L-Valine [cytosol] <=> L-Tyrosine [cytosol] + L-Valine [extracellular space]
   Genes: SLC7A5
   Evidence: PMID 14770309, 14770310

1014. L-Tyrosine Transport
   L-Tyrosine [extracellular space] <=> L-Tyrosine [cytosol]
   Genes: SLC16A10
   Evidence: PMID 11827462

1015. Y+Lat2 Utilized Transport
   Sodium [extracellular space] + L-Serine [extracellular space] + L-Tyrosine [cytosol] => Sodium [cytosol] + L-Serine [cytosol] + L-Tyrosine [extracellular space]
   Genes: SLC7A6
   Evidence: PMID 14770309, 14770310

1016. Y+Lat2 Utilized Transport
   Sodium [extracellular space] + L-Serine [cytosol] + L-Tyrosine [extracellular space] => Sodium [cytosol] + L-Serine [extracellular space] + L-Tyrosine [cytosol]
   Genes: SLC7A6
   Evidence: PMID 14770309, 14770310

1017. Y+Lat2 Utilized Transport
   Sodium [extracellular space] + L-Serine [extracellular space] + L-Valine [cytosol] => Sodium [cytosol] + L-Serine [cytosol] + L-Valine [extracellular space]
   Genes: SLC7A6
   Evidence: PMID 14770309, 14770310

1018. Y+Lat2 Utilized Transport
   Sodium [extracellular space] + L-Serine [cytosol] + L-Valine [extracellular space] => Sodium [cytosol] + L-Serine [extracellular space] + L-Valine [cytosol]
   Genes: SLC7A6
   Evidence: PMID 14770309, 14770310

1019. Major Facilitator (Mfs) Tcdb:2.A.18.8.1
   H+ [extracellular space] + L-Serine [extracellular space] => H+ [cytosol] + L-Serine [cytosol]
   Genes: SLC36A1
   Evidence: PMID 12748860

1020. Major Facilitator (Mfs) Tcdb:2.A.1.44.1
   L-Serine [extracellular space] <=> L-Serine [cytosol]
   Genes: SLC43A1
   Evidence: PMID 10049700, 10574970, 11389679, 11557028, 11564694, 12824232, 12930836, 14574404, 16288981, 911815

1021. Transport of L-Serine by Atb0
   2 Sodium [extracellular space] + L-Serine [extracellular space] + Chloride [extracellular space] => 2 Sodium [cytosol] + L-Serine [cytosol] + Chloride [cytosol]
   Genes: SLC6A14
   Evidence: PMID 18195088
   Note: ATB0 is both sodium and chloride coupled, with reaction stoichiometry 2Na+:1cl:1amino acid. The transporter is localted in the intestine, has a broad substrate specificity (both neutral and cationic amino acids), but is not involved in the transport of aspartate, glutamate and proline (PMID:18195088).

1022. Serine Transport by B0At3
   Sodium [extracellular space] + L-Serine [extracellular space] + Chloride [extracellular space] => Sodium [cytosol] + L-Serine [cytosol] + Chloride [cytosol]
   Genes: SLC6A18 and CLTRN

1023. Y+Lat2 Utilized Transport
   Sodium [extracellular space] + L-Tyrosine [extracellular space] + L-Valine [cytosol] => Sodium [cytosol] + L-Tyrosine [cytosol] + L-Valine [extracellular space]
   Genes: SLC7A6
   Evidence: PMID 14770309, 14770310

1024. Y+Lat2 Utilized Transport
   Sodium [extracellular space] + L-Tyrosine [cytosol] + L-Valine [extracellular space] => Sodium [cytosol] + L-Tyrosine [extracellular space] + L-Valine [cytosol]
   Genes: SLC7A6
   Evidence: PMID 14770309, 14770310

1025. L-Tyrosine Transport in via Sodium Symport
   Sodium [extracellular space] + L-Tyrosine [extracellular space] => Sodium [cytosol] + L-Tyrosine [cytosol]
   Genes: SLC6A14 or (SLC6A19 and CLTRN) or (SLC6A19 and ACE2)
   Evidence: PMID 11133652, 12719981

1026. Transport of L-Tyrosine by Atb0 Transporter
   2 Sodium [extracellular space] + Chloride [extracellular space] + L-Tyrosine [extracellular space] => 2 Sodium [cytosol] + Chloride [cytosol] + L-Tyrosine [cytosol]
   Genes: SLC6A14
   Evidence: PMID 18195088
   Note: ATB0 is both sodium and chloride coupled, with reaction stoichiometry 2Na+:1cl:1amino acid. The transporter is localted in the intestine, has a broad substrate specificity (both neutral and cationic amino acids), but is not involved in the transport of aspartate, glutamate and proline (PMID:18195088).

1027. Transport of L-Tyrosine and L-Phenylalanine l by Lat2
   L-Phenylalanine [cytosol] + L-Tyrosine [extracellular space] => L-Tyrosine [cytosol] + L-Phenylalanine [extracellular space]
   Genes: SLC7A8 and SLC3A2
   Evidence: PMID 10574970, 18195088
   Note: higer affinity for small neutral amino acids that LAT1, functions as exchanger (antiport system), at the basolateral surface of memebranes in transporting epithelia. Localized in the proximal tubule of kidney, small intestine. Lesser expression in ivary, placenta and brain. Heterodimerization with CD-98 for traficking of the complex to the mebrane. (Pflugers Arch-Eur J Physiol (2000) 440:503-512 DOI 10.1007/s00420000274).

1028. Tyrosine Transport by B0At3
   Sodium [extracellular space] + Chloride [extracellular space] + L-Tyrosine [extracellular space] => Sodium [cytosol] + Chloride [cytosol] + L-Tyrosine [cytosol]
   Genes: SLC6A18 and CLTRN

1029. Transport of L-Valine by Atb0 Transporter
   2 Sodium [extracellular space] + Chloride [extracellular space] + L-Valine [extracellular space] => 2 Sodium [cytosol] + Chloride [cytosol] + L-Valine [cytosol]
   Genes: SLC6A14
   Evidence: PMID 18195088
   Note: ATB0 is both sodium and chloride coupled, with reaction stoichiometry 2Na+:1cl:1amino acid. The transporter is localted in the intestine, has a broad substrate specificity (both neutral and cationic amino acids), but is not involved in the transport of aspartate, glutamate and proline (PMID:18195088).

1030. Transport of L-Valine and L-Phenylalanine l by Lat2
   L-Phenylalanine [cytosol] + L-Valine [extracellular space] => L-Phenylalanine [extracellular space] + L-Valine [cytosol]
   Genes: SLC7A8 and SLC3A2
   Evidence: PMID 10574970, 18195088
   Note: higer affinity for small neutral amino acids that LAT1, functions as exchanger (antiport system), at the basolateral surface of memebranes in transporting epithelia. Localized in the proximal tubule of kidney, small intestine. Lesser expression in ivary, placenta and brain. Heterodimerization with CD-98 for traficking of the complex to the mebrane. (Pflugers Arch-Eur J Physiol (2000) 440:503-512 DOI 10.1007/s00420000274).

1031. Valine Transport by B0At3
   Sodium [extracellular space] + Chloride [extracellular space] + L-Valine [extracellular space] => Sodium [cytosol] + Chloride [cytosol] + L-Valine [cytosol]
   Genes: SLC6A18 and CLTRN

1032. Transport of L-Tryptophan by Atb0 Transporter
   2 Sodium [extracellular space] + Chloride [extracellular space] + L-Tryptophan [extracellular space] => 2 Sodium [cytosol] + Chloride [cytosol] + L-Tryptophan [cytosol]
   Genes: SLC6A14
   Evidence: PMID 18195088
   Note: ATB0 is both sodium and chloride coupled, with reaction stoichiometry 2Na+:1cl:1amino acid. The transporter is localted in the intestine, has a broad substrate specificity (both neutral and cationic amino acids), but is not involved in the transport of aspartate, glutamate and proline (PMID:18195088).

1033. Tyrptophan Transport by B0At3
   Sodium [extracellular space] + Chloride [extracellular space] + L-Tryptophan [extracellular space] => Sodium [cytosol] + Chloride [cytosol] + L-Tryptophan [cytosol]
   Genes: SLC6A18 and CLTRN

1034. Transport of L-Isoleucine and L-Phenylalanine l by Lat2
   L-Isoleucine [extracellular space] + L-Phenylalanine [cytosol] => L-Isoleucine [cytosol] + L-Phenylalanine [extracellular space]
   Genes: SLC7A8 and SLC3A2
   Evidence: PMID 10574970, 18195088
   Note: higer affinity for small neutral amino acids that LAT1, functions as exchanger (antiport system), at the basolateral surface of memebranes in transporting epithelia. Localized in the proximal tubule of kidney, small intestine. Lesser expression in ivary, placenta and brain. Heterodimerization with CD-98 for traficking of the complex to the mebrane. (Pflugers Arch-Eur J Physiol (2000) 440:503-512 DOI 10.1007/s00420000274).

1035. Proline Transport (Sodium Symport) (2:1)
   2 Sodium [extracellular space] + L-Proline [extracellular space] <=> 2 Sodium [cytosol] + L-Proline [cytosol]
   Genes: SLC6A7
   Evidence: PMID 12719981

1036. Aspartate Intake by System Asct-1 Transporter
   Sodium [extracellular space] + L-Aspartate [extracellular space] + L-Proline [cytosol] => Sodium [cytosol] + L-Aspartate [cytosol] + L-Proline [extracellular space]
   Genes: SLC1A4
   Evidence: PMID 14502423, 11824937
   Note: ASCT-1 transport system operates at the basolateral surface, acts as an amino acid exchanger. Preferred substrates are small neutral amino acids, however shown to have transport proline and hydroxy-proline. At acidic ph also transports aspartate and glutamate. the ASCT-1 operates in a similar mechanism as ASCT-2.

1037. Diffusion of Aspartate into Blood
   L-Aspartate [cytosol] => L-Aspartate [extracellular space]

1038. L-Aspartate Transport via Na, H Symport And K Antiport
   H+ [extracellular space] + 3 Sodium [extracellular space] + Potassium [cytosol] + L-Aspartate [extracellular space] => H+ [cytosol] + 3 Sodium [cytosol] + L-Aspartate [cytosol] + Potassium [extracellular space]
   Genes: SLC1A6 or SLC1A1 or SLC1A3 or SLC1A2 or SLC1A7
   Evidence: PMID 14530974
   Note: SAB  see Kanai and Hediger 2003

1039. H+/K+ Gastric/Non-Gastric P-ATPase And ABC ATPase, EC 3.6.3.10
   H2O [cytosol] + ATP [cytosol] + Potassium [extracellular space] => ADP [cytosol] + Orthophosphate [cytosol] + H+ [extracellular space] + Potassium [cytosol]
   Genes: ATP4A and ATP4B
   Evidence: PMID 2160952, 7900835
   Note: TV, RS (5/16/2005) This reaction are catalyzed by two classes of ATPase pumps (P-and ABC types)

1040. D-Aspartate Transport via Na, H Symport And K Antiport
   H+ [extracellular space] + 3 Sodium [extracellular space] + D-Aspartate [extracellular space] + Potassium [cytosol] => H+ [cytosol] + 3 Sodium [cytosol] + D-Aspartate [cytosol] + Potassium [extracellular space]
   Genes: SLC1A6 or SLC1A1 or SLC1A3 or SLC1A2 or SLC1A7
   Evidence: PMID 14530974
   Note: SAB  see Kanai and Hediger 2003

1041. D-Aspartate Transport, Extracellular
   D-Aspartate [cytosol] <=> D-Aspartate [extracellular space]
   Note: D-aspartate may exit by diffusion or require specific transporters.

1042. Na+/K+ Exchanging ATPase, EC 3.6.3.9
   H2O [cytosol] + ATP [cytosol] + Sodium [cytosol] + Potassium [extracellular space] => H+ [cytosol] + ADP [cytosol] + Orthophosphate [cytosol] + Sodium [extracellular space] + Potassium [cytosol]
   Genes: (ATP1B1 and ATP1A3) or (ATP1A2 and ATP1B4) or (ATP1B3 and ATP1A1) or (ATP1B1 and ATP1A4) or (ATP1B2 and ATP1A3) or (ATP1B2 and ATP1A1) or (ATP1B2 and ATP1A2) or (ATP1B1 and ATP1A1) or (ATP1B4 and ATP1A1) or (ATP1A4 and ATP1B4) or (ATP1B1 and ATP1A2)
   Evidence: PMID 10456317, 8833915, 9159180
   Note: AMF TDV (8/25/2005, stoichiometry changed)

1043. Glutamate Transport via Na, H Symport And K Antiport
   H+ [extracellular space] + 3 Sodium [extracellular space] + Potassium [cytosol] + L-Glutamate [extracellular space] => H+ [cytosol] + 3 Sodium [cytosol] + L-Glutamate [cytosol] + Potassium [extracellular space]
   Genes: SLC1A6 or SLC1A1 or SLC1A3 or SLC1A2 or SLC1A7
   Evidence: PMID 14530974
   Note: SAB  see Kanai and Hediger 2003

1044. L-Cystine/L-Glutamate Exchanger
   L-Glutamate [cytosol] + L-Cystine [extracellular space] => L-Cystine [cytosol] + L-Glutamate [extracellular space]
   Genes: SLC7A11 and SLC3A2
   Evidence: PMID 14770310
   Note: SAB  see PMID 14770310

1045. Major Facilitator (Mfs) Tcdb:2.A.18.6.3
   Sodium [extracellular space] + L-Glutamate [extracellular space] => Sodium [cytosol] + L-Glutamate [cytosol]
   Genes: SLC38A3
   Evidence: PMID 10823827

1046. L-Glutamate Secretion via Secretory Vesicle (ATP Driven), EC 3.6.3.21
   H2O [cytosol] + ATP [cytosol] + L-Glutamate [cytosol] => H+ [cytosol] + ADP [cytosol] + Orthophosphate [cytosol] + L-Glutamate [extracellular space]
   Genes: SLC17A6 or SLC17A8 or SLC17A7
   Evidence: PMID 11432869, 12811560, 15383652
   Note: SAB This reaction represents the ATP driven secretion of glu from the cell.  It leaves out the vesicle because a compartment is not available for that. ATP demand is not known stoichiometrically.

1047. Glutamate Intake by System Asct-1 Transporter
   Sodium [extracellular space] + L-Glutamate [extracellular space] + L-Proline [cytosol] => Sodium [cytosol] + L-Glutamate [cytosol] + L-Proline [extracellular space]
   Genes: SLC1A4
   Evidence: PMID 14502423, 11824937
   Note: ASCT-1 transport system operates at the basolateral surface, acts as an amino acid exchanger. Preferred substrates are small neutral amino acids, however shown to have transport proline and hydroxy-proline. At acidic ph also transports aspartate and glutamate. the ASCT-1 operates in a similar mechanism as ASCT-2.

1048. Orotate-Glutamate Antiport
   L-Glutamate [cytosol] + Orotate [extracellular space] <=> L-Glutamate [extracellular space] + Orotate [cytosol]
   Genes: SLC22A7

1049. Glutamate Transport by B0At3
   Sodium [extracellular space] + Chloride [extracellular space] + L-Glutamate [extracellular space] => Sodium [cytosol] + L-Glutamate [cytosol] + Chloride [cytosol]
   Genes: SLC6A18 and CLTRN

1050. Postulated Transport Reaction
   Orotate [extracellular space] <=> Orotate [cytosol]
   Evidence: PMID 7419607

1051. Transport of L-Proline by the Apical Imino Amino Acid Transporters
   2 Sodium [extracellular space] + Chloride [extracellular space] + L-Proline [extracellular space] => 2 Sodium [cytosol] + Chloride [cytosol] + L-Proline [cytosol]
   Genes: SLC6A20 and CLTRN
   Evidence: PMID 19657969, 15632147, 18195088, 18400692, 16052352
   Note: IMINO transporter is suggested to be a candidate for iminoglycinuria (PMID: 16052352). Associted with collectrin in kidney.

1052. Transport of Proline via Pat4
   L-Proline [extracellular space] <=> L-Proline [cytosol]
   Genes: SLC36A4

1053. L-ProlineNAD+ 5-Oxidoreductase, EC 1.5.1.2
   NAD+ + L-Proline => 2 H+ + NADH + 1-Pyrroline-5-Carboxylate  (cytosol)
   Genes: PRODH2
   Evidence: PMID 11458019

1054. L-Proline Reversible Transport via Proton Symport
   H+ [extracellular space] + L-Proline [extracellular space] <=> H+ [cytosol] + L-Proline [cytosol]
   Genes: SLC36A2 or SLC36A1
   Evidence: PMID 11390972, 11959859

1055. HMR 9617
   Sodium [extracellular space] + Chloride [extracellular space] + L-Proline [extracellular space] => Sodium [cytosol] + Chloride [cytosol] + L-Proline [cytosol]
   Genes: SLC6A7

1056. Na+/Ca2+-K+ Antiport
   4 Sodium [cytosol] + Potassium [extracellular space] + Calcium [extracellular space] <=> 4 Sodium [extracellular space] + Potassium [cytosol] + Calcium [cytosol]
   Genes: SLC24A4 or SLC24A3 or SLC24A1 or SLC24A4 or SLC24A2 or SLC24A4
   Evidence: PMID 10484410, 10662833, 11294880, 12379639, 14770312, 9478004

1057. Ca ATPase, EC 3.6.3.6
   H2O [cytosol] + ATP [cytosol] + Calcium [cytosol] => ADP [cytosol] + Orthophosphate [cytosol] + H+ [extracellular space] + Calcium [extracellular space]
   Genes: ATP2B3 or ATP2B2 or ATP2B1 or ATP2B4
   Evidence: PMID 7876199, 8396145
   Note: plasma membrane version (SR and ER versions also exist) stoichiometry actually varies (number of Ca/ATP transported). See PMID: 7876199 NJ

1058. Calcium / Sodium Antiporter (1:3), Reversible, EC 3.6.3.6
   3 Sodium [extracellular space] + Calcium [cytosol] <=> 3 Sodium [cytosol] + Calcium [extracellular space]
   Genes: SLC8A3 or SLC8A3 or SLC8A3 or SLC8A1 or SLC8A3 or SLC8A3 or SLC8A2 or SLC8A3
   Evidence: PMID 12406570, 2484986

1059. Na+/Ca2+-NH4+ Antiport
   4 Sodium [cytosol] + Ammonium [extracellular space] + Calcium [extracellular space] <=> Ammonium [cytosol] + 4 Sodium [extracellular space] + Calcium [cytosol]
   Genes: SLC24A1 or SLC24A2
   Evidence: PMID 10484410, 10662833, 11294880, 12379639, 14770312, 9478004

1060. Transport of Homocarnosine
   H+ [extracellular space] + Calcium [cytosol] + Homocarnosine [cytosol] <=> H+ [cytosol] + Calcium [extracellular space] + Homocarnosine [extracellular space]
   Evidence: PMID 24514908
   Note: Here, we compare and contrast canonical membrane transport with a novel type of Ca(2+)-H+ coupling within cytoplasm, which produces uphill Ca2+ transport energized by spatial H+ ion gradients, and can result in the cytoplasmic compartmentalization of Ca2+ without requiring a partitioning membrane. The mechanism, demonstrated in mammalian myocytes, relies on diffusible cytoplasmic buffers, such as carnosine, homocarnosine and ATP, to which Ca2+ and H+ ions bind in an apparently competitive manner. These buffer molecules can actively recruit Ca2+ to acidic microdomains, in exchange for the movem

1061. Calcium (Ca+2) Transport via Diffusion (Extracellular to Cytosol), EC 3.6.3.8
   Calcium [extracellular space] <=> Calcium [cytosol]
   Evidence: PMID 21749716
   Note: taken from RBC model

1062. HMR_9580
   Calcium [cytosol] + 4 Li+ [extracellular space] => Calcium [extracellular space] + 4 Li+ [cytosol]
   Genes: SLC8B1

1063. Seratonin Reversible Transport in via Sodium Symport/Potassium Antiport (1:2)
   2 Sodium [extracellular space] + 2 Potassium [cytosol] + Serotonin [extracellular space] <=> 2 Sodium [cytosol] + Serotonin [cytosol] + 2 Potassium [extracellular space]
   Genes: SLC6A4
   Evidence: PMID 12719981

1064. K Transport
   H+ [cytosol] + Potassium [extracellular space] <=> H+ [extracellular space] + Potassium [cytosol]

1065. Transport of Potassium
   Potassium [cytosol] => Potassium [extracellular space]
   Genes: (KCNJ8 and ABCC8) or (KCNJ8 and ABCC9) or (KCNJ11 and ABCC8) or (KCNJ11 and ABCC9)
   Evidence: PMID 8584017

1066. Serotonin Uniport
   Serotonin [extracellular space] <=> Serotonin [cytosol]
   Genes: SLC22A1 or SLC22A2 or SLC22A2
   Evidence: PMID 12883891
   Note: SAB electrogenic, Na indepdendent & rev NJ

1067. Serotonin Transport by Ent4
   H+ [extracellular space] + Serotonin [extracellular space] <=> H+ [cytosol] + Serotonin [cytosol]
   Genes: SLC29A4

1068. Major Facilitator (Mfs) Tcdb:2.A.18.6.3
   Sodium [extracellular space] + L-Aspartate [extracellular space] => Sodium [cytosol] + L-Aspartate [cytosol]
   Genes: SLC38A3
   Evidence: PMID 10823827

1069. Transport of L-Methionine by Atb0 Transporter
   2 Sodium [extracellular space] + Chloride [extracellular space] + L-Methionine [extracellular space] => 2 Sodium [cytosol] + L-Methionine [cytosol] + Chloride [cytosol]
   Genes: SLC6A14
   Evidence: PMID 18195088
   Note: ATB0 is both sodium and chloride coupled, with reaction stoichiometry 2Na+:1cl:1amino acid. The transporter is localted in the intestine, has a broad substrate specificity (both neutral and cationic amino acids), but is not involved in the transport of aspartate, glutamate and proline (PMID:18195088).

1070. Methionine Transport by B0At3
   Sodium [extracellular space] + Chloride [extracellular space] + L-Methionine [extracellular space] => Sodium [cytosol] + L-Methionine [cytosol] + Chloride [cytosol]
   Genes: SLC6A18 and CLTRN

1071. Transport of L-Lysine by Atb0 Transporter
   2 Sodium [extracellular space] + L-Lysine [extracellular space] + Chloride [extracellular space] => 2 Sodium [cytosol] + L-Lysine [cytosol] + Chloride [cytosol]
   Genes: SLC6A14
   Evidence: PMID 18195088
   Note: ATB0 is both sodium and chloride coupled, with reaction stoichiometry 2Na+:1cl:1amino acid. The transporter is localted in the intestine, has a broad substrate specificity (both neutral and cationic amino acids), but is not involved in the transport of aspartate, glutamate and proline (PMID:18195088).

1072. Iso-Leucine Transport by B0At3
   Sodium [extracellular space] + Chloride [extracellular space] + L-Isoleucine [extracellular space] => Sodium [cytosol] + Chloride [cytosol] + L-Isoleucine [cytosol]
   Genes: SLC6A18 and CLTRN

1073. Major Facilitator (Mfs) Tcdb:2.A.1.44.1
   L-Homoserine [extracellular space] <=> L-Homoserine [cytosol]
   Genes: SLC43A1
   Evidence: PMID 10049700, 10574970, 11389679, 11557028, 11564694, 12824232, 12930836, 14574404, 16288981, 911815

1074. Glycine Transport by B0At3
   Sodium [extracellular space] + Glycine [extracellular space] + Chloride [extracellular space] => Sodium [cytosol] + Glycine [cytosol] + Chloride [cytosol]
   Genes: SLC6A18 and CLTRN

1075. Transport of L-Glutamine by Atb0 Transporter
   2 Sodium [extracellular space] + L-Glutamine [extracellular space] + Chloride [extracellular space] => 2 Sodium [cytosol] + L-Glutamine [cytosol] + Chloride [cytosol]
   Genes: SLC6A14
   Evidence: PMID 18195088
   Note: ATB0 is both sodium and chloride coupled, with reaction stoichiometry 2Na+:1cl:1amino acid. The transporter is localted in the intestine, has a broad substrate specificity (both neutral and cationic amino acids), but is not involved in the transport of aspartate, glutamate and proline (PMID:18195088).

1076. Glutamine Transport by B0At3
   Sodium [extracellular space] + L-Glutamine [extracellular space] + Chloride [extracellular space] => Sodium [cytosol] + L-Glutamine [cytosol] + Chloride [cytosol]
   Genes: SLC6A18 and CLTRN

1077. Transport of L-Glutamine  via Sodium Symport, Reversible
   Sodium [extracellular space] + L-Glutamine [extracellular space] => Sodium [cytosol] + L-Glutamine [cytosol]
   Genes: SLC38A1 or SLC6A14 or SLC38A2 or SLC38A4 or (SLC6A19 and CLTRN) or (SLC6A19 and ACE2)
   Evidence: PMID 10747860, 10891391, 10930503, 11325958, 11342143, 11414754

1078. Transport of L-Cysteine by Atb0 Transporter
   2 Sodium [extracellular space] + L-Cysteine [extracellular space] + Chloride [extracellular space] => 2 Sodium [cytosol] + L-Cysteine [cytosol] + Chloride [cytosol]
   Genes: SLC6A14
   Evidence: PMID 18195088
   Note: ATB0 is both sodium and chloride coupled, with reaction stoichiometry 2Na+:1cl:1amino acid. The transporter is localted in the intestine, has a broad substrate specificity (both neutral and cationic amino acids), but is not involved in the transport of aspartate, glutamate and proline (PMID:18195088).

1079. Cysteine Transport by B0At3
   Sodium [extracellular space] + L-Cysteine [extracellular space] + Chloride [extracellular space] => Sodium [cytosol] + L-Cysteine [cytosol] + Chloride [cytosol]
   Genes: SLC6A18 and CLTRN

1080. Transport of L-Asparagine by Atb0 Transporter
   2 Sodium [extracellular space] + L-Asparagine [extracellular space] + Chloride [extracellular space] => 2 Sodium [cytosol] + L-Asparagine [cytosol] + Chloride [cytosol]
   Genes: SLC6A14
   Evidence: PMID 18195088
   Note: ATB0 is both sodium and chloride coupled, with reaction stoichiometry 2Na+:1cl:1amino acid. The transporter is localted in the intestine, has a broad substrate specificity (both neutral and cationic amino acids), but is not involved in the transport of aspartate, glutamate and proline (PMID:18195088).

1081. Asparagine Transport by B0At3
   Sodium [extracellular space] + L-Asparagine [extracellular space] + Chloride [extracellular space] => Sodium [cytosol] + L-Asparagine [cytosol] + Chloride [cytosol]
   Genes: SLC6A18 and CLTRN

1082. Transport of L-Alanine by Atb0 Transporter
   2 Sodium [extracellular space] + L-Alanine [extracellular space] + Chloride [extracellular space] => 2 Sodium [cytosol] + L-Alanine [cytosol] + Chloride [cytosol]
   Genes: SLC6A14
   Evidence: PMID 18195088
   Note: ATB0 is both sodium and chloride coupled, with reaction stoichiometry 2Na+:1cl:1amino acid. The transporter is localted in the intestine, has a broad substrate specificity (both neutral and cationic amino acids), but is not involved in the transport of aspartate, glutamate and proline (PMID:18195088).